MNXR206870: reaction in the MetaNetX namespace

Reaction: diglyceride (MNXM1560580) + Sm (D18:1/22:0), Sphingomyelin (MNXM1560757) = N-acylsphingosine (MNXM1563937) + Phosphatidylcholine (MNXM1564056)
Not balanced or not checked.
Compounds:
- diglyceride (MNXM1560580; vmhM:dag_hs), C47H68O5, charge 0, SMILES CCC=CCC=CCC=CCC=CCC=CCC=CCCC(=O)OCC(CO)OC(=O)CCC=CCC=CCC=CCC=CCC=CCC=CCC
- Sm (D18:1/22:0), Sphingomyelin (MNXM1560757; vmhM:sphmyln18122_hs), C45H92N2O6P, charge 1, SMILES CCCCCCCCCCCCCC=CC(O)C(COP(=O)(O)OCC[N+](C)(C)C)N=C(O)CCCCCCCCCCCCCCCCCCCCC
- N-acylsphingosine (MNXM1563937; vmhM:crm_hs), C19H36NO3*, charge 0, SMILES [*]C(=O)N[C@@H](CO)[C@H](O)/C=C/CCCCCCCCCCCCC
- Phosphatidylcholine (MNXM1564056; vmhM:pchol_hs), C10H18NO8P*2, charge 0, SMILES [*]C(=O)OCC(COP(=O)([O-])OCC[N+](C)(C)C)OC([*])=O

The same reaction in each source database:
- VMH SMS12: Phosphatidylcholine + N-acylsphingosine => diglyceride + Sm (D18:1/22:0), Sphingomyelin
